References for The Transmembrane Alpha-helical Peptide FlipFlop (TAP-FF) Family (TC 2.B.130)
============================================================

Nakao, H. and M. Nakano. (2022). Flip-Flop Promotion Mechanisms by Model Transmembrane Peptides. Chem Pharm Bull (Tokyo) 70: 519-523.